Organism: Homo sapiens

Steps (the source gives no order):

Step 1: Binding
Participants: JAK1:IFNGR1 [cytoplasm], JAK2
Where:
  JAK1:IFNGR1 = complex of JAK1, IFNGR1
Evidence (PubMed): 7514165

Step 2: Binding
Participants: STAT1, STAT3
Evidence (PubMed): 11278865, 9389691

Step 3: Binding
Participants: IFNGR1, JAK1
Evidence (PubMed): 7514165, 12133952, 16467876, 8649432

Step 4: Transport
Moves between compartments (not named in the source): IFNGR1
Evidence (PubMed): 12165521

Step 5: Binding
Participants: JAK1, PLCG2
Evidence (PubMed): 14978237

Step 6: Binding
Participants: RAC1, IFNGR1
Evidence (PubMed): 15494521

Step 7: Binding
Participants: STAT3
Evidence (PubMed): 11278865

Step 8: Binding
Participants: STAT1, NMI
Evidence (PubMed): 9989503

Step 9: Binding
Participants: STAT1, JAK2
Evidence (PubMed): 14978237

Step 10: Transport
TRADD:STAT1 [cytoplasm] → STAT1:TRADD [Nucleus]
Where:
  TRADD:STAT1 = complex of TRADD, STAT1
  STAT1:TRADD = complex of STAT1, TRADD
Evidence (PubMed): 14730360

Step 11: Transport
Moves between compartments (not named in the source): HMGB1
Evidence (PubMed): 12646658

Step 12: Binding
Participants: IFNGR2, IFNGR1
Evidence (PubMed): 16467876, 7673114, 8649432

Step 13: Binding
Participants: IFNGR1, MYD88
Evidence (PubMed): 16491077

Step 14: Binding
Participants: BRCA1, STAT1
Evidence (PubMed): 10792030

Step 15: Transport
Moves between compartments (not named in the source): IFNG
Evidence (PubMed): 12165521

Step 16: Binding
Participants: YBX1, SMAD3
Evidence (PubMed): 12917425

Step 17: Transport
Moves between compartments (not named in the source): IRF1
Evidence (PubMed): 16085646, 15871905

Step 18: Binding
Participants: CRKL, RAPGEF1
Evidence (PubMed): 10657627

Step 19: Binding
Participants: IFNG, IFNGR1
Evidence (PubMed): 10986460, 15122910, 12165521

Step 20: Binding
Participants: SRC, STAT1
Evidence (PubMed): 14978237

Step 21: Binding
Participants: MCM3, MCM5
Evidence (PubMed): 11248027

Step 22: Transport
Moves between compartments (not named in the source): CIITA
Evidence (PubMed): 15247294

Step 23: Binding
Participants: MCM5, STAT1
Evidence (PubMed): 11248027, 9843502

Step 24: Binding
Participants: STAT1, FANCC
Evidence (PubMed): 11520787, 10848598

Step 25: Binding
Participants: SOCS1, IFNGR1
Evidence (PubMed): 15522878

Step 26: Binding
Participants: SP1, CSNK2A2
Evidence (PubMed): 18793716

Step 27: Binding
Participants: TRADD, STAT1
Evidence (PubMed): 14730360

Step 28: Binding
Participants: IFNGR1
Evidence (PubMed): 10986460

Step 29: Binding
Participants: DNAJA3, JAK2:IFNGR2 [cytoplasm]
Where:
  JAK2:IFNGR2 = complex of JAK2, IFNGR2
Evidence (PubMed): 11679576

Step 30: Transport
Moves between compartments (not named in the source): RFXANK
Evidence (PubMed): 12968017

Step 31: Binding
Participants: PTPN11, IFNGR1
Evidence (PubMed): 10022928

Step 32: Binding
Participants: EP300, STAT5A
Evidence (PubMed): 9989503

Step 33: Binding
Participants: CEBPB, EP300
Evidence (PubMed): 15878863

Step 34: Binding
Participants: STAT5B, EP300
Evidence (PubMed): 9989503

Step 35: Transport
Moves between compartments (not named in the source): RELA
Evidence (PubMed): 19594754, 19472212

Step 36: Binding
Participants: STAT1, JAK1
Evidence (PubMed): 14978237

Step 37: Binding
Participants: RAF1, KRAS
Evidence (PubMed): 9446616

Step 38: Binding
Participants: JAK2, FYN
Evidence (PubMed): 9196040

Step 39: Binding
Participants: HSF1, STAT1
Evidence (PubMed): 9880553

Step 40: Binding
Participants: CSNK2A1, SP3
Evidence (PubMed): 18793716

Step 41: Binding
Participants: STAT3, RAC1
Evidence (PubMed): 15494521

Step 42: Binding
Participants: AKT1, PRKCE
Evidence (PubMed): 16157472

Step 43: Binding
Participants: DAPK3, DAXX
Evidence (PubMed): 12917339

Step 44: Binding
Participants: DNAJA3, JAK2
Evidence (PubMed): 11679576

Step 45: Binding
Participants: JAK1, RAF1
Evidence (PubMed): 9446616

Step 46: Binding
Participants: IFNG, PDIA3
Evidence (PubMed): 8974399

Step 47: Binding
Participants: IFNG
Evidence (PubMed): 10986460, 10860730

Step 48: Binding
Participants: HDAC2:RFX5 [Nucleus], SIN3B
Where:
  HDAC2:RFX5 = complex of HDAC2, RFX5
Evidence (PubMed): 16464847

Step 49: Binding
Participants: SP1, CSNK2A1
Evidence (PubMed): 18793716

Step 50: Transport
Moves between compartments (not named in the source): CEBPB
Evidence (PubMed): 16331681

Step 51: Binding
Participants: IFNG, IFNGR2
Evidence (PubMed): 7673114

Step 52: Binding
Participants: VAV1, HCK
Evidence (PubMed): 9400828

Step 53: Binding
Participants: STAT1, RAC1
Evidence (PubMed): 15494521

Step 54: Binding
Participants: STAT1
Evidence (PubMed): 11823427, 7796299, 9389691

Step 55: Binding
Participants: CDK4, CDKN1B
Evidence (PubMed): 9464540

Step 56: Binding
Participants: STAT1, PRKCD
Evidence (PubMed): 12817007

Step 57: Binding
Participants: STAT4, NMI
Evidence (PubMed): 9989503

Step 58: Binding
Participants: MCM5, MCM7:MCM4:MCM3:MCM6:STAT1:MCM2 [Nucleus]
Where:
  MCM7:MCM4:MCM3:MCM6:STAT1:MCM2 = complex of MCM7, MCM4, MCM3, MCM6, STAT1, MCM2
Evidence (PubMed): 11248027

Step 59: Binding
Participants: JAK2, PLCG2
Evidence (PubMed): 14978237

Step 60: Binding
Participants: SIN3B:HDAC2 [Nucleus], CITTA
Where:
  SIN3B:HDAC2 = complex of SIN3B, HDAC2
Evidence (PubMed): 17991736

Step 61: Binding
Participants: STAT1, EIF2AK2
Evidence (PubMed): 11278865

Step 62: Binding
Participants: CREBBP, STAT1
Evidence (PubMed): 15894584, 8986769

Step 63: Transport
Moves between compartments (not named in the source): STAT3
Evidence (PubMed): 11960596

Step 64: Binding
Participants: STAT5B, NMI
Evidence (PubMed): 9989503

Step 65: Binding
Participants: STAT1, ARRB1
Evidence (PubMed): 18775329

Step 66: Binding
Participants: RELA, IRF1
Evidence (PubMed): 10356322, 8746784

Step 67: Binding
Participants: PTK2B, JAK2
Evidence (PubMed): 10228162

Step 68: Binding
Participants: STAT1, CAMK2G
Evidence (PubMed): 11972023

Step 69: Binding
Participants: IFNGR1, JAK2
Evidence (PubMed): 7499845, 16467876

Step 70: Binding
Participants: EP300, STAT1
Evidence (PubMed): 15824515, 8986769, 9843502

Step 71: Transport
Moves between compartments (not named in the source): RFX5
Evidence (PubMed): 12968017

Step 72: Binding
Participants: IFNGR2, JAK2
Evidence (PubMed): 7514165, 16467876, 7673114, 8649432

Step 73: Binding
Participants: IRF8, TRIM21
Evidence (PubMed): 17579016

Step 74: Binding
Participants: CIITA, RFX5
Evidence (PubMed): 15247294, 11986307

Step 75: Binding
Participants: STAT4
Evidence (PubMed): 10982828

Step 76: Transport
Moves between compartments (not named in the source): STAT1
Evidence (PubMed): 16157472, 19472212, 18596134, 15493010, 15122910, 17646048, 12165521

Step 77: Binding
Participants: SOCS1, JAK2
Evidence (PubMed): 15522878

Step 78: Binding
Participants: CDK2, CDKN1B
Evidence (PubMed): 11323223

Step 79: Transport
Moves between compartments (not named in the source): PRKCB1
Evidence (PubMed): 15067074

Step 80: Binding
Participants: HDAC2, RFX5
Evidence (PubMed): 16464847

Step 81: Transport
Moves between compartments (not named in the source): PRKCA
Evidence (PubMed): 15067074

Step 82: Binding
Participants: STAT1, IFNGR1
Evidence (PubMed): 7514165, 10848598, 7796299, 15494521

Step 83: Binding
Participants: CDKN1A, CDK2
Evidence (PubMed): 11323223

Step 84: Binding
Participants: ANXA5, IFNGR2
Evidence (PubMed): 16670301

Step 85: Binding
Participants: NMI, STAT3
Evidence (PubMed): 9989503

Step 86: Binding
Participants: STAT6, NMI
Evidence (PubMed): 9989503

Step 87: Binding
Participants: STAT1, FOS
Evidence (PubMed): 12788789

Step 88: Binding
Participants: CRKL, CBL
Evidence (PubMed): 10657627

Step 89: Binding
Participants: FANCC, HSPA1A
Evidence (PubMed): 11500375

Step 90: Binding
Participants: MCM3, STAT1
Evidence (PubMed): 9843502

Step 91: Binding
Participants: NMI, STAT5A
Evidence (PubMed): 9989503

Step 92: Binding
Participants: CSNK2A2, SP3
Evidence (PubMed): 18793716

Step 93: Binding
Participants: CD74, FCGRT
Evidence (PubMed): 18684948

Step 94: Binding
Participants: CEBPB, PTGES2
Evidence (PubMed): 15879117

Step 95: Transport
Moves between compartments (not named in the source): YBX1
Evidence (PubMed): 12917425

Step 96: Transport
Moves between compartments (not named in the source): HMGB1
Evidence (PubMed): 12646658

Step 97: Phosphorylation
CREB1 → CREB1 {phosphorylated residue} [Nucleus]

Step 98: Phosphorylation
CEBPB → CEBPB {phosphorylated residue} [cytoplasm]
Enzyme or catalyst: MAPK3
Evidence (PubMed): 15878863

Step 99: Phosphorylation
PRKCQ → PRKCQ {O-phospho-threonine at 538} [cytoplasm]

Step 100: Phosphorylation
STAT1 → STAT1 {O-phospho-serine at 727} [cytoplasm]
Enzyme or catalyst: MAPK14
Evidence (PubMed): 11226159

Step 101: Phosphorylation
RAF1 → RAF1 {phosphorylated residue} [cytoplasm]

Step 102: Phosphorylation
CBL → CBL {phosphorylated residue} [cytoplasm]

Step 103: Phosphorylation
STAT5A → STAT5A {phosphorylated residue} [cytoplasm]

Step 104: Phosphorylation
PRKCD → PRKCD {phosphorylated residue} [cytoplasm]

Step 105: Phosphorylation
AKT1 → AKT1 {O-phospho-serine at 473} [cytoplasm]

Step 106: Phosphorylation
MAPK14 → MAPK14 {phosphorylated residue} [cytoplasm]

Step 107: Phosphorylation
IFNGR1 → IFNGR1 {phosphorylated residue} [cytoplasm]
Enzyme or catalyst: JAK1
Evidence (PubMed): 7514165

Step 108: Phosphorylation
SPI1 → SPI1 {phosphorylated residue} [cytoplasm]

Step 109: Phosphorylation
MAP3K11 → MAP3K11 {O-phospho-threonine at 277, O-phospho-serine at 281} [cytoplasm]

Step 110: Phosphorylation
IRF2 → IRF2 {phosphorylated residue} [cytoplasm]

Step 111: Phosphorylation
STAT1 → STAT1 {phosphorylated residue} [cytoplasm]
Enzyme or catalyst: JAK1
Evidence (PubMed): 14978237

Step 112: Phosphorylation
EGFR → EGFR {phosphorylated residue} [plasma membrane]

Step 113: Phosphorylation
STAT6 → STAT6 {phosphorylated residue} [cytoplasm]

Step 114: Phosphorylation
PTK2B → PTK2B {O4'-phospho-tyrosine at 402} [cytoplasm]

Step 115: Phosphorylation
STAT1 → STAT1 {phosphorylated residue} [cytoplasm]
Enzyme or catalyst: SRC
Evidence (PubMed): 14978237

Step 116: Phosphorylation
SRC → SRC {phosphorylated residue} [cytoplasm]
Enzyme or catalyst: SRC
Evidence (PubMed): 15284232

Step 117: Phosphorylation
STAT5B → STAT5B {phosphorylated residue} [cytoplasm]

Step 118: Phosphorylation
IRF8 → IRF8 {phosphorylated residue} [cytoplasm]

Step 119: Phosphorylation
CRK → CRK {phosphorylated residue} [cytoplasm]

Step 120: Phosphorylation
STAT3 → STAT3 {phosphorylated residue} [cytoplasm]

Step 121: Phosphorylation
PRKACA → PRKACA {phosphorylated residue} [cytoplasm]

Step 122: Phosphorylation
CEBPB → CEBPB {phosphorylated residue} [cytoplasm]
Enzyme or catalyst: MAPK1
Evidence (PubMed): 15878863

Step 123: Phosphorylation
HOXA10 → HOXA10 {phosphorylated residue} [cytoplasm]

Step 124: Phosphorylation
MAPK11 → MAPK11 {phosphorylated residue} [cytoplasm]

Step 125: Phosphorylation
EIF4B → EIF4B {phosphorylated residue} [cytoplasm]
Enzyme or catalyst: RPS6KA1
Evidence (PubMed): 19289497

Step 126: Phosphorylation
RPS6 → RPS6 {phosphorylated residue} [cytoplasm]
Enzyme or catalyst: RPS6KB1
Evidence (PubMed): 19289497

Step 127: Phosphorylation
MAPK1 → MAPK1 {phosphorylated residue} [cytoplasm]

Step 128: Phosphorylation
STAT1 → STAT1 {phosphorylated residue} [cytoplasm]
Enzyme or catalyst: CAMK2A:CAMK2B [cytoplasm]
Where:
  CAMK2A:CAMK2B = complex of CAMK2A, CAMK2B
Evidence (PubMed): 11972023

Step 129: Phosphorylation
IFNGR1 → IFNGR1 {phosphorylated residue} [cytoplasm]
Enzyme or catalyst: JAK2
Evidence (PubMed): 11438544

Step 130: Phosphorylation
MAPK3 → MAPK3 {phosphorylated residue} [cytoplasm]

Step 131: Phosphorylation
CRKL → CRKL {phosphorylated residue} [cytoplasm]

Step 132: Phosphorylation
PLCG2 → PLCG2 {phosphorylated residue} [cytoplasm]

Step 133: Phosphorylation
GSK3B → GSK3B {O4'-phospho-tyrosine at 216} [cytoplasm]

Step 134: Phosphorylation
STAT1 → STAT1 {O4'-phospho-tyrosine at 701, O-phospho-serine at 727} [cytoplasm]

Step 135: Phosphorylation
STAT1 → STAT1 {phosphorylated residue} [cytoplasm]
Enzyme or catalyst: CAMK2D:CAMK2G [cytoplasm]
Where:
  CAMK2D:CAMK2G = complex of CAMK2D, CAMK2G
Evidence (PubMed): 11972023

Step 136: Phosphorylation
IFNGR1 → IFNGR1 {O4'-phospho-tyrosine at 457} [plasma membrane]

Step 137: Phosphorylation
IRF1 → IRF1 {phosphorylated residue} [cytoplasm]

Step 138: Phosphorylation
VAV1 → VAV1 {phosphorylated residue} [Nucleus]
Enzyme or catalyst: HCK
Evidence (PubMed): 9400828

Step 139: Phosphorylation
JUN → JUN {O-phospho-serine at 63} [Nucleus]

Step 140: Phosphorylation
STAT1 → STAT1 {phosphorylated residue} [cytoplasm]
Enzyme or catalyst: JAK2
Evidence (PubMed): 14978237

Step 141: Phosphorylation
MAPK8 → MAPK8 {phosphorylated residue} [cytoplasm]

Step 142: Phosphorylation
PLA2G4A → PLA2G4A {O-phospho-serine at 505} [cytoplasm]

Step 143: Phosphorylation
JAK1 → JAK1 {phosphorylated residue} [cytoplasm]

Step 144: Phosphorylation
PRKCE → PRKCE {O-phospho-serine at 729} [cytoplasm]

Step 145: Phosphorylation
NFKB1A → NFKB1A {phosphorylated residue} [cytoplasm]

Step 146: Phosphorylation
CEBPB → CEBPB {phosphorylated residue} [cytoplasm]

Step 147: Phosphorylation
JAK2 → JAK2 {phosphorylated residue} [cytoplasm]

Step 148: Phosphorylation
STAT1 → STAT1 {O-phospho-serine at 727} [cytoplasm]
Enzyme or catalyst: PRKCD
Evidence (PubMed): 12817007

Step 149: Phosphorylation
STAT2 → STAT2 {O4'-phospho-tyrosine at 690} [cytoplasm]

Step 150: Cleavage reaction
NFKB1A → NFKB1A [cytoplasm]

Step 151: Phosphorylation
PTK2B → PTK2B {phosphorylated residue} [cytoplasm]
Enzyme or catalyst: JAK2
Evidence (PubMed): 10228162

Members (42): AKT1, CBL, CEBPB, CREB1, CRK, CRKL, EGFR, EIF4B, GSK3B, HOXA10, IFNGR1, IRF1, IRF2, IRF8, JAK1, JAK2, JUN, MAP3K11, MAPK1, MAPK11, MAPK14, MAPK3, MAPK8, NFKB1A, PLA2G4A, PLCG2, PRKACA, PRKCD, PRKCE, PRKCQ, PTK2B, RAF1, RPS6, SPI1, SRC, STAT1, STAT2, STAT3, STAT5A, STAT5B, STAT6, VAV1

Pathway: IFN-gamma
NetPath / Institute of Bioinformatics